Systemic metabolic cues with Kisspeptin, orexigenic, and anorexigenic neurons
Metabolic Impact on the Hypothalamic Kisspeptin-Kiss1r Signaling Pathway. Fazal Wahab, et al. Front Endocrinol (Lausanne). 2018;9:123. PMC5882778, F2

Schematic representation of the interaction of systemic metabolic cues with Kisspeptin (KP), orexigenic, and anorexigenic neurons: metabolic cues are secreted by metabolic organs in responses to alterations in metabolic status. Metabolic cues include insulin and glucagon from pancreas, leptin, adiponectin and leptin from adipose tissues, ghrelin from stomach, glucose, fatty acid, cholecystokinin, glucocorticoids, and thyroid hormones, among many others. Alterations in metabolic cues, either directly or indirectly via anorexigenic and orexigenic neurons, modulate KP neuronal activities. KP neurons in turn transfer this information to the HPG axis via gonadotropin-releasing hormone (GnRH) neuronal network. Likewise, orexigenic and anorexigenic neurons can also directly convey current metabolic status related information to GnRH neurons.

Automatic matches of the figure's words to Homo sapiens gene names (unchecked): POMC, NPY, AGRP, PC
